# UBE2D1
Organism: Homo sapiens

Complexes listed under this subunit:
UBE2D1 x2 [PDB; PDB:2c4p]
UBE2D1, Q59EM9 [PDB; PDB:6d4p]
UBE2D1 x4, MYLIP x4 [PDB; PDB:2yho]